A KEGG ortholog group

[Functional classification]
* KEGG Orthology (KO) > Brite Hierarchies > Protein families: metabolism > Cytochrome P450
* Enzymes > 1. Oxidoreductases > 1.14  Acting on paired donors, with incorporation or reduction of molecular oxygen > 1.14.14  With reduced flavin or flavoprotein as one donor, and incorporation of one atom of oxygen into the other donor > 1.14.14.36  this ortholog
* Cytochrome P450 > Cytochrome P450, plant type > CYP79 family

The ortholog described above: tyrosine N-monooxygenase
KEGG ortholog K20785
Symbol: CYP79E1_2
EC: 1.14.14.36

[References]
* Nielsen JS and Moller BL. Cloning and expression of cytochrome P450 enzymes catalyzing the conversion of tyrosine to p-hydroxyphenylacetaldoxime in the biosynthesis of cyanogenic glucosides in Triglochin maritima. Plant Physiol 122:1311-21 (2000) PMID:10759528 [CYP79E1 CYP79E2]
